Phb1 (prohibitin 1)
Mus musculus, PhosphoSitePlus regulatory sites

Protein type: Apoptosis; Cell cycle regulation; Chaperone; Mitochondrial; Motility/polarity/chemotaxis; Nuclear receptor co-regulator; Oncoprotein; Transcription, coactivator/corepressor
UniProt: P67778

Modified sites with a known effect (3):
- Y114 phosphorylation: YTSIGEDyDERVLPS | domain Band_7 | function: molecular association, regulation; intracellular localization; phosphorylation; enzymatic activity, induced | process: transcription, induced; signaling pathway regulation | protein binding: FCER1G (induced) | note: FCER1G and Syk-mediated signaling, increases antigen-induced mast cell degranulation; induces STAT6 phosphorylation, regulates ERK and STAT6 signaling, induces arginase activity | PMID 24023254; 35219912
- T258 phosphorylation: LSRSRNItYLPAGQS | function: molecular association, regulation | process: carcinogenesis, induced; cell motility, induced | protein binding: RAF1 (induced) | PMID 22388104; 32859869
- Y259 phosphorylation: SRSRNITyLPAGQSV | function: molecular association, regulation; intracellular localization | process: signaling pathway regulation | protein binding: FCER1G (induced) | note: FCER1G and Syk-mediated signaling, increases antigen-induced mast cell degranulation | PMID 24023254
